SLC7A5 (Homo sapiens): relations recorded in HumanCyc
These relations were computed from reaction records, so a cited paper may support only one of the underlying steps.

SLC7A5 catalyses a step that follows the step catalysed by SLC7A6 [PMID 11546643, 12634921, 14770309, 14770310, 18195088, 19035290].
SLC7A5 catalyses a step that precedes the step catalysed by ARG1 [PMID 1008818, 2241902, 2515788, 14770309, 14770310]; ARG2 [PMID 11370664, 16128822]; AZIN2 [PMID 14738999]; BCAT1 [PMID 6933702, 9165094, 12634921, 14770309, 14770310, 19035290]; BCAT2 [PMID 6933702]; DDC [PMID 4091266]; FARS2; FARSA; FARSB; GATM [PMID 3800397, 8547310, 14770309, 14770310]; IDO1 [PMID 12766158, 18274832]; IDO2 [PMID 17671174]; IL4I1; LARS1; LARS2; NOS1 [PMID 8879752]; NOS2 [PMID 7692964, 8910438]; NOS3 [PMID 7515611, 7545544, 7558036, 14770309, 14770310, 18042542]; PAH [PMID 3298976]; RARS1; RARS2; SLC3A2 [PMID 200, 1348489, 1376926, 7534987, 8954799, 10391915 and 16 more]; SLC7A6 [PMID 11546643, 12634921, 14770309, 14770310, 18195088, 19035290]; TAT [PMID 6128088, 7999802]; TDO2 [PMID 8666386, 14770309, 14770310, 18027945, 18370401].
SLC7A5 catalyses a step that precedes the step catalysed by TH [PMID 6127111, 12210722]; TPH1 [PMID 7986090, 10727395, 12379098, 14770309, 14770310]; TPH2 [PMID 10727395, 12379098, 12511643, 14770309, 14770310, 19816759]; TYR [PMID 5294951, 6814365, 12634921, 19035290]; WARS1; WARS2; YARS1; YARS2.
SLC7A5 controls transport of the chemical L-argininium(1+) [PMID 14770309, 14770310]; L-leucine zwitterion [PMID 10049700, 10391915]; L-phenylalanine zwitterion [PMID 10049700, 10391915]; L-tryptophan zwitterion [PMID 10049700, 10391915]; L-tyrosine zwitterion [PMID 10049700, 10391915].
SLC7A5 is in a complex with SLC3A2 [PMID 9751058, 14681455, 30867591, 33758168].